Equation: a beta-D-galactosyl-(1->3)-N-acetyl-alpha-D-galactosaminyl derivative + CMP-N-acetyl-beta-neuraminate = an N-acetyl-alpha-neuraminyl-(2->3)-beta-D-galactosyl-(1->3)-N-acetyl-alpha-D-galactosaminyl derivative + CMP + H(+)
Left side:
- a beta-D-galactosyl-(1->3)-N-acetyl-alpha-D-galactosaminyl derivative [β-D-galactosyl-(1→3)-N-acetyl-α-D-galactosaminide]: CHEBI:133470; formula C14H24NO11R, charge 0; SMILES *O[C@H]1O[C@H](CO)[C@H](O)[C@H](O[C@@H]2O[C@H](CO)[C@H](O)[C@H](O)[C@H]2O)[C@H]1NC(C)=O
- CMP-N-acetyl-beta-neuraminate [CMP-N-acetyl-β-neuraminate(2−)]: CHEBI:57812; formula C20H29N4O16P, charge -2; SMILES CC(=O)N[C@H]1[C@H]([C@H](O)[C@H](O)CO)O[C@](OP(=O)([O-])OC[C@H]2O[C@@H](n3ccc(N)nc3=O)[C@H](O)[C@@H]2O)(C(=O)[O-])C[C@@H]1O
Right side:
- an N-acetyl-alpha-neuraminyl-(2->3)-beta-D-galactosyl-(1->3)-N-acetyl-alpha-D-galactosaminyl derivative [N-acetyl-α-neuraminyl-(2→3)-β-D-galactosyl-(1→3)-N-acetyl-α-D-galactosaminide(1−)]: CHEBI:139596; formula C25H40N2O19R, charge -1; SMILES *O[C@H]1O[C@H](CO)[C@H](O)[C@H](O[C@@H]2O[C@H](CO)[C@H](O)[C@H](O[C@]3(C(=O)[O-])C[C@H](O)[C@@H](NC(C)=O)[C@H]([C@H](O)[C@H](O)CO)O3)[C@H]2O)[C@H]1NC(C)=O
- CMP [cytidine 5'-monophosphate(2−)]: CHEBI:60377; formula C9H12N3O8P, charge -2; SMILES Nc1ccn([C@@H]2O[C@H](COP(=O)([O-])[O-])[C@@H](O)[C@H]2O)c(=O)n1
- H(+) [hydron]: CHEBI:15378; formula H, charge 1; SMILES [H+]
Reaction SMILES (left to right): *O[C@H]1O[C@H](CO)[C@H](O)[C@H](O[C@@H]2O[C@H](CO)[C@H](O)[C@H](O)[C@H]2O)[C@H]1NC(C)=O.[H][C@@]1([C@H](O)[C@H](O)CO)O[C@](OP(=O)([O-])OC[C@H]2O[C@@H](N3C=CC(N)=NC3=O)[C@H](O)[C@@H]2O)(C(=O)[O-])C[C@H](O)[C@H]1NC(C)=O>>*O[C@H]1O[C@H](CO)[C@H](O)[C@H](O[C@@H]2O[C@H](CO)[C@H](O)[C@H](O[C@]3(C(=O)[O-])C[C@H](O)[C@@H](NC(C)=O)[C@]([H])([C@H](O)[C@H](O)CO)O3)[C@H]2O)[C@H]1NC(C)=O.NC1=NC(=O)N([C@@H]2O[C@H](COP(=O)([O-])[O-])[C@@H](O)[C@H]2O)C=C1.[H+]
Status: approved, chemically balanced.
General form of 2 reaction(s):
- a 3-O-[beta-D-galactosyl-(1->3)-N-acetyl-alpha-D-galactosaminyl]-L-seryl-[protein] + CMP-N-acetyl-beta-neuraminate = a 3-O-[N-acetyl-alpha-neuraminyl-(2->3)-beta-D-galactosyl-(1->3)-N-acetyl-alpha-D-galactosaminyl]-L-seryl-[protein] + CMP + H(+) (RHEA:56204)
- a 3-O-[beta-D-galactosyl-(1->3)-N-acetyl-alpha-D-galactosaminyl]-L-threonyl-[protein] + CMP-N-acetyl-beta-neuraminate = a 3-O-[N-acetyl-alpha-neuraminyl-(2->3)-beta-D-galactosyl-(1->3)-N-acetyl-alpha-D-galactosaminyl]-L-threonyl-[protein] + CMP + H(+) (RHEA:56208)

Enzymes curated in Swiss-Prot (13 proteins, 6 organisms):
- Homo sapiens (Human): ST3GAL1 (Q11201; physiological direction left-to-right; experimental; PMID:31784620, PMID:8027041); ST3GAL4 (Q11206; physiological direction left-to-right; experimental; PMID:8288606); ST3GAL2 (Q16842; physiological direction left-to-right; experimental; PMID:25916169, PMID:9266697)
- Mus musculus (Mouse): St3gal1 (P54751; physiological direction left-to-right; experimental; PMID:10755614, PMID:8144500, PMID:8375377); St3gal2 (Q11204; physiological direction left-to-right; experimental; PMID:8144500, PMID:9184827); St3gal4 (Q91Y74; physiological direction left-to-right; by similarity)
- Rattus norvegicus (Rat): St3gal4 (P61131; physiological direction left-to-right; by similarity); St3gal2 (Q11205; physiological direction left-to-right; experimental; PMID:8144500)
- Sus scrofa (Pig): ST3GAL1 (Q02745; physiological direction left-to-right; experimental; PMID:19820709, PMID:8288606)
- Gallus gallus (Chicken): ST3GAL1 (Q11200; by similarity)
- Pan troglodytes (Chimpanzee): ST3GAL4 (P61130; physiological direction left-to-right; by similarity); ST3GAL2 (Q6KB58; physiological direction left-to-right; by similarity); ST3GAL1 (Q6KB59; physiological direction left-to-right; by similarity)

Literature: PMID:19820709, PMID:438196, PMID:438198

Enzyme classification: EC 2.4.3.4, beta-galactoside alpha-2,3-sialyltransferase
Gene Ontology function: GO:0003836 beta-galactoside (CMP) alpha-2,3-sialyltransferase activity
Cross-references: MetaCyc 2.4.99.3-RXN; KEGG R04590
Rhea entry RHEA:21616.
